MNXR181439: alcohol dehydrogenase [NAD(P)+]

Reaction: NADH (MNXM10) + neoabietadienal (MNXM165010) = eicosan-1-ol (MNXM32770) + NAD(+) (MNXM8)
Not balanced or not checked.
Compounds:
- NADH (MNXM10; chebi:57945), C21H27N7O14P2, charge -2, SMILES NC(=O)C1=CN([C@@H]2O[C@H](COP(=O)([O-])OP(=O)([O-])OC[C@H]3O[C@@H](N4C=NC5=C4N=CN=C5N)[C@H](O)[C@@H]3O)[C@@H](O)[C@H]2O)C=CC1
- neoabietadienal (MNXM165010; metacycM:CPD-8711), C20H30O, charge 0, SMILES CC(C)=C1C=C2CCC3[C@](C)(CCC[C@@]3(C)C=O)[C@H]2CC1
- eicosan-1-ol (MNXM32770; chebi:75627), C20H42O, charge 0, SMILES CCCCCCCCCCCCCCCCCCCCO
- NAD(+) (MNXM8; chebi:57540), C21H26N7O14P2, charge -1, SMILES NC(=O)C1=CC=C[N+]([C@@H]2O[C@H](COP(=O)([O-])OP(=O)([O-])OC[C@H]3O[C@@H](N4C=NC5=C4N=CN=C5N)[C@H](O)[C@@H]3O)[C@@H](O)[C@H]2O)=C1
EC numbers: 1.1.1.71 (alcohol dehydrogenase [NAD(P)(+)])

The same reaction in each source database:
- ModelSEED rxn36110 (alcohol dehydrogenase [NAD(P)+]; ALCOHOL-DEHYDROGENASE-NADP+-RXN.c.metaexp.CPD-7869_CPD-8711_NAD_NADH; alcohol dehydrogenase [NAD(P)]; alcohol:NAD(P)+ oxidoreductase; aldehyde reductase (NADPH/NADH); retinal reductase): NAD + 1-eicosanol = NADH + 11 H+ + neoabietadienal
